Relations of Homo sapiens MATCAP2 in Comparative Toxicogenomics Database, through Pathway Commons
Gene-to-gene relations here were derived automatically, often by joining two papers through a shared chemical. They need not mean that one gene acts on the other.

MATCAP2 has its expression controlled by NOG [PMID 27188386].
MATCAP2 is affected by 2,3,7,8-tetrachlorodibenzodioxine [PMID 20106945]; N(alpha)-methyl-L-tryptophan [PMID 31054353]; benzo[a]pyrene [PMID 21632981, 27901495]; bisphenol A [PMID 31601247]; cisplatin [PMID 27392435]; dorsomorphin [PMID 27188386]; doxorubicin [PMID 29803840]; methylmercury chloride [PMID 28001369]; progesterone [PMID 18070364]; silicon dioxide [PMID 23806026]; trichostatin A [PMID 24935251, 28542535]; valproic acid [PMID 23179753, 24383497, 25979313, 26272509, 27188386, 28001369 and 1 more].